Organism: Burkholderia phymatum STM815
Source: RegPrecise 3
Regulator type: RNA regulatory element
Size: 5 genes in 2 operons
Method: comparative genomics reconstruction; positions are relative to the first gene's start codon

Regulated operons:
- thiO-thiS-thiG-thiE. Element: CCAGACGAAACAGGG... at -343 (score 63.5). Genes: thiO (Bphy_2774): Glycine oxidase ThiO (EC 1.4.3.19); thiS (Bphy_2773): Sulfur carrier protein ThiS; thiG (Bphy_2772): Thiazole biosynthesis protein ThiG; thiE (Bphy_2771): Thiamin-phosphate pyrophosphorylase (EC 2.5.1.3).
- thiC. Element: TGCTAACGCGGGGGT... at -231 (score 51.3). Genes: thiC (Bphy_1518): Thiamin biosynthesis protein ThiC.

Regulon: TPP regulon
Biological process: Thiamine biosynthesis
Effector: Thiamine pyrophosphate
Regulator family: RF00059
Regulog: TPP - Burkholderia
